Recent reports have suggested that the Hedgehog (Hh) pathway is activated in lesional psoriatic skin (; ; ; ), and that pharmacological inhibition of this pathway using cyclopamine may lead to rapid resolution of the disease (; ; )
Lack of evidence for activation of the Hedgehog pathway in psoriasis. JE Gudjonsson, et al. J Invest Dermatol. ;129(3):635-640. PMC2771222, F1

Recent reports have suggested that the Hedgehog (Hh) pathway is activated in lesional psoriatic skin (; ; ; ), and that pharmacological inhibition of this pathway using cyclopamine may lead to rapid resolution of the disease (; ; ). The Hh signaling pathway is one of the major signaling pathways involved in embryonic development (). During physiologic Hh signaling, Hh proteins bind to the cell surface receptor Patched (PTCH1), thereby releasing Smoothened (SMO) from PTCH-mediated inhibition. SMO activation then triggers a series of intracellular events, culminating in alterations in gene expression mediated by the Gli family of transcription factors (GLI1, GLI2 and GLI3) () (). The transcripts for PTCH1 and GLI1 are reliable markers for both physiologic and pathologic Hh signaling activity as they are consistently induced when the Hh pathway is activated (; ). This pathway has been shown to be a crucial regulator of hair follicle growth and sebaceous gland biology (; ). On the other hand, sustained activation of the Hh pathway appears to be the driving force for BCC development ().

Candidate Mus musculus genes, from OCR of the figure and alias matching: Smo, Hhip, Gli1
